MNXR158052: 3-hydroxacyl-CoA dehydrogenase (18:2 3-hydroxy-(9Z,12Z))

Reaction: 3-hydroxy-(9Z,12Z)-octadecadienoyl-CoA + NAD(+) = 3-oxo-(9Z,12Z)-octadecadienoyl-CoA + NADH
Not balanced or not checked.

The same reaction in each source database:
- BiGG HADH182_3H9Z12Z_m (3-hydroxacyl-CoA dehydrogenase (18:2 3-hydroxy-(9Z,12Z))): H+ + Nicotinamide adenine dinucleotide - reduced + 3-oxo-(9Z,12Z)-octadecadienoyl-CoA = Nicotinamide adenine dinucleotide + 3-hydroxy-(9Z,12Z)-octadecadienoyl-CoA
